dalnigrein (cpd25791) in ModelSEED biochemistry

formula C19H17O7, charge -1, mass 358.0; SMILES COc1cc2c(=O)c(-c3cc(OC)c(OC)cc3OC)coc2cc1[O-]; InChIKey HCBHUSZRPOFQMN-UHFFFAOYSA-M

Synonyms: 6-methoxy-4-oxo-3-(2,4,5-trimethoxyphenyl)-4H-chromen-7-olate

MetaCyc CPD-9716; ChEBI 83859

Formed in:
- H2O + 7-beta-D-apiofuranosyl-(1->6)-beta-D-glucopyranosyloxy) isoflavonoid <=> H+ + beta-D-apiofuranosyl-(1->6)-D-glucose + dalnigrein (rxn17939, EC 3.2.1.-, 3.2.1.161)
- H2O + dalnigrein beta-D-apiofuranosyl-(1->6)-beta-D-glucopyranoside <=> H+ + dalnigrein + beta-D-apiofuranosyl-(1->6)-D-glucopyranose (rxn49416)